# Chrysophanol
KEGG compound C10315
Also called: Chrysophanic acid; 1,8-Dihydroxy-3-methylanthraquinone

Properties:
Formula: C15H10O4
Exact mass: 254.0579
Mol weight: 254.24

Classification:
Lipids > PK  Polyketides > PK13 Aromatic polyketides > PK1304 Anthracenes and phenanthrenes
Phytochemical compounds > Polyketides > Anthraquinones > Anthraquinone type

Cross-references:
CAS: 481-74-3
PubChem: 12501
ChEBI: 3687
LIPIDMAPS: LMPK13040006
KNApSAcK: C00000568
NIKKAJI: J1.547D
